PLA2G2D: pathway-derived functional interactions
Reactome functional interaction network. Organism: Homo sapiens.

- PLA2G2D is inhibited by (-) [inhibition] PLA2R1.